Possible Homo sapiens genes, matched automatically to the figure's text: MUC13, CSRP1, GLB1, CFTR, ACTN1, NEU1, EPS8, VCL

Caption: Protein-protein interaction network of the overlapped DEGs. Yellow nodes, DEGs (proteins); red lines, interactions between DEGs (proteins). DEGs, differently expressed genes; MUC13, mucin 13, cell surface associated; CSRP1, cysteine and glycine rich protein 1; GLB1, galactosidase beta 1; CFTR, cystic fibrosis transmembrane conductance regulator; ACTN1, actinin alpha 1; NEU1, neuraminidase 1; EPS8, epidermal growth factor receptor pathway substrate 8; VCL, vinculin.
Paper: Celecoxib exhibits an anti-gastric cancer effect by targeting focal adhesion and leukocyte transendothelial migration-associated genes. Guo-Hua Jin, et al. Oncol Lett. 2016 Oct;12(4):2345-2350. PMC5038604, F4
Pathway figure: Protein-protein interaction network of the overlapped DEGs
